Organism: Escherichia coli K-12 MG1655
EC: 7.1.1.-
Location: Cell inner membrane; Multi-pass membrane protein
General function: Involved in oxidoreductase activity, acting on NADH or NADPH
Specific function: There are 2 NADH dehydrogenases in E.coli, however only this complex is able to use dNADH (reduced nicotinamide hypoxanthine dinucleotide, deamino-NADH) and dNADH-DB (dimethoxy- 5-methyl-6-decyl-1,4-benzoquinone) as substrates

## Reactions
Ubiquinol-8 + Acceptor <=> Ubiquinone-1 + Reduced acceptor
a menaquinone + 4 Hydrogen ion + NADH => a menaquinol + NAD
4 Hydrogen ion + Menaquinone 8 + NADH => Menaquinol 8 + NAD + 3 Hydrogen ion
NADH + Ubiquinone-1 <=> NAD + Ubiquinol-8

## Metabolites
2-Demethylmenaquinol 8; 2-Demethylmenaquinone 8; Hydrogen ion; Hydroquinone; Menaquinol 8; NAD; NADH; Quinone; Ubiquinol-1; Ubiquinol-8; Ubiquinone-1; Ubiquinone-8

## Gene Ontology
Function: catalytic activity; oxidoreductase activity; oxidoreductase activity, acting on NADH or NADPH
Process: ATP synthesis coupled electron transport; cellular metabolic process; electron transport chain; generation of precursor metabolites and energy; metabolic process; oxidation reduction; respiratory electron transport chain

## References
PMID 9278503, PMID 15919996, PMID 16738553, PMID 15996109, PMID 7690854, PMID 9205837

Protein: NADH-quinone oxidoreductase subunit K (nuoK, b2279, UniProt P0AFE4); also called NADH dehydrogenase I subunit K, NDH-1 subunit K, NUO11